Potential effects and mechanisms of hispidulin in the treatment of diabetic retinopathy based on network pharmacology
The potential effects and mechanisms of hispidulin in the treatment of diabetic retinopathy based on network pharmacology. Yao Chen, et al. BMC Complement Med Ther. 2022;22:141. PMC9121581, F5

PI3K-Akt signaling pathway. The red rectangle represents proteins from the intersection targets of Eriocauli Flos and DR in the PPI network

Text mining of the figure suggests these Homo sapiens genes: BCR, CD19, SYK, PTEN, CD37, TSC2, MTOR, BAD, MDM2, RBL2, EIF4E, CYC1
